RIM4 (SGD:S000001016)
GO-CAM causal activity model. Organism: Saccharomyces cerevisiae S288C.

Annotated activities:
- RIM4 has RNA binding [mutant phenotype: PMID 10806425]
- RIM4 has mRNA 5'-UTR binding; input CLB3; part of negative regulation of translation (part of cellular response to glucose starvation) [direct assay, mutant phenotype: PMID 37921330]
- RIM4 acts in reciprocal meiotic recombination [mutant phenotype: PMID 11713679]
- RIM4 acts occurs in cytoplasmic stress granule [direct assay: PMID 40593583]
- PAB1 acts occurs in cytoplasmic stress granule [direct assay: PMID 40593583]
- RIM4 acts in negative regulation of exit from meiosis [mutant phenotype: PMID 41811801]
- RIM4 acts in sporulation resulting in formation of a cellular spore [mutant phenotype: PMID 10806425]
- RIM4 acts in meiotic cell cycle [mutant phenotype: PMID 11713679]
- RIM4 acts in premeiotic DNA replication [mutant phenotype: PMID 11713679]
Other statements:
- RIM4 (located in cytoplasm) [high throughput direct assay: PMID 11914276]